HexR regulon
Pseudomonas aeruginosa PAO1, RegPrecise 3

Biological process: Central carbohydrate metabolism
Effector: 2-keto-3-deoxy-6-phosphogluconate
Regulator family: RpiR
Regulator locus tag: PA3184
Regulog: HexR - Pseudomonadaceae
Regulator type: Transcription factor
Regulation mode: repressor (activator)
Size: 9 genes in 4 operons
Method: comparative genomics reconstruction; positions are relative to the first gene's start codon

Regulated operons:
- hexR. Site: ATGTAGT-(6)-ACAACAT at -125 (score 7.8). Genes: hexR (PA3184): Central carbohydrate metabolism transcription regulator HexR, RpiR family.
- edd-glk-gltR-gltS. Site: ATGTTGT-(4)-ACAACAA at -43 (score 7.9). Genes: edd (PA3194): Phosphogluconate dehydratase (EC 4.2.1.12); glk (PA3193): Glucokinase (EC 2.7.1.2); gltR (PA3192): DNA-binding response regulator GltR, controls specific porins for the entry of glucose; gltS (PA3191): Integral membrane sensor signal transduction histidine kinase (EC 2.7.13.3), glucose catabolism cluster.
- gapA. Site: TTGTTGT-(4)-ACAACAT at -104 (score 7.9). Genes: gapA (PA3195): NAD-dependent glyceraldehyde-3-phosphate dehydrogenase (EC 1.2.1.12).
- zwf-pgl-eda. Site: ATGTTGT-(6)-ACTACAT at -81 (score 7.8). Genes: zwf (PA3183): Glucose-6-phosphate 1-dehydrogenase (EC 1.1.1.49); pgl (PA3182): 6-phosphogluconolactonase (EC 3.1.1.31), eukaryotic type; eda (PA3181): 4-Hydroxy-2-oxoglutarate aldolase (EC 4.1.3.16) / 2-dehydro-3-deoxyphosphogluconate aldolase (EC 4.1.2.14).
